Caption: Pathways of hepatic energy metabolism reconstructed in the present study. The numbers in boxes represent the EC numbers of the pathway enzymes. The box in red refers to the enzymes whose expression was significantly upregulated in the MNFC group compared with the LNFC group. The box in blue refers to the enzymes whose expression was significantly downregulated in the MNFC group compared with the LNFC group. 1 refers to the pathway of glycerol synthesis; 2 refers to fatty acid metabolism; 3 refers to ketone body metabolism; 4 refers to propanoate metabolism; 5 refers to acetate metabolism; and 6 refers to butanoate metabolism. The shared substrates of ureagenesis and energy metabolism are marked in red. This figure was modified from the KEGG pathway maps chx00010, chx00020, chx00030, chx00061, chx00071, chx00072, chx00561, chx00620 and chx00640. The written permission was obtained from the Kanehisa Laboratories to use and adapt these KEGG pathway maps
Paper: Transcriptomic analyses suggest a dominant role of insulin in the coordinated control of energy metabolism and ureagenesis in goat liver. Zhongyan Lu, et al. BMC Genomics. 2019;20:854. PMC6854773, F2
Pathway figure: Pathways of hepatic energy metabolism reconstructed in the present study
